Regulon: Glycine regulon
Organism: Clostridium hiranonis DSM 13275
Source: RegPrecise 3
Regulator type: RNA regulatory element
Size: 12 genes in 3 operons
Method: comparative genomics reconstruction; positions are relative to the first gene's start codon
Biological process: Glycine metabolism
Effector: Glycine
Regulator family: RF00504
Regulog: Glycine - Clostridiaceae

Regulated operons:
- alsT. Element: TTAGGAACTCTGGAG... at -204 (score 63.4). Genes: alsT (CLOHIR_02272): Na+/alanine symporter.
- COG1748. Element: TGAGGACTGCATTAG... at -318 (score 31.4); GACGATACTTTGGAG... at -217 (score 27.5). Genes: COG1748 (CLOHIR_00302): Carboxynorspermidine dehydrogenase family, COG1748.
- grdX-trxB-trxA-grdE-grdA-grdA-grdB-grdB-grdC-grdD. Element: TGAAGCGTATAGGAG... at -185 (score 34). Genes: grdX (CLOHIR_00161): putative glycine reductase complex component; trxB (CLOHIR_00162): Thioredoxin reductase (EC 1.8.1.9); trxA (CLOHIR_00163): Thioredoxin; grdE (CLOHIR_00164): Glycine reductase component B (EC 1.21.4.2); grdA (CLOHIR_00165): Glycine reductase complex protein A; grdA (CLOHIR_00166): Glycine reductase complex protein A; grdB (CLOHIR_00167): Glycine reductase complex component B gamma subunit; grdB (CLOHIR_00168): Glycine reductase complex component B gamma subunit; grdC (CLOHIR_00169): Glycine reductase component C chain 1; grdD (CLOHIR_00170): Glycine reductase component C chain 2.
